Regulon: PutR regulon
Organism: Bacillus pumilus SAFR-032
Source: RegPrecise 3
Regulator type: Transcription factor
Regulation mode: activator
Size: 3 genes in 1 operons
Method: comparative genomics reconstruction; positions are relative to the first gene's start codon
Biological process: Proline utilization
Effector: Proline
Regulator family: SrmR
Regulator locus tag: BPUM_0302
Regulog: PutR - Bacillales

Regulated operons:
Operon putB-putC-putR
  Site: TTGTGATAAAACCACAA at -114 (score 6.7)
  putB (BPUM_0300): Proline dehydrogenase (EC 1.5.99.8)
  putC (BPUM_0301): Delta-1-pyrroline-5-carboxylate dehydrogenase (EC 1.5.1.12)
  putR (BPUM_0302): Putative transcriptional regulator of proline utilization
